Pathway figure: Profibrotic actions of TGFB are positively regulated by Th2 cytokines IL-4 and IL-13
Paper: The IL-4/IL-13 Axis in Skin Fibrosis and Scarring: Mechanistic Concepts and Therapeutic Targets. Julie K. Nguyen, et al. Arch Dermatol Res. ;312(2):81-92. PMC7008089, F4
Candidate Homo sapiens genes, from OCR of the figure and alias matching: IL4, TGFB1, TGFB2, TGFB3, IL13, SMAD1, SMAD2, SMAD5, SMAD6, SMAD9, SMAD3, SMAD4, SMAD7

Caption: The profibrotic actions of TGF-β are positively regulated by Th2 cytokines IL-4 and IL-13. TGB-β can induce fibrosis via the canonical SMAD signaling pathway. The binding of TGF-β ligands to their cognate receptors activates a cascade of SMAD proteins, which form a complex and translocate to the nucleus to transcribe specific genes. The expression of fibrosis-associated genes, such as collagen and fibronectin, results in ECM deposition, fibroblast proliferation, and myofibroblast differentiation. While these biological processes constitute physiologic wound healing, overactive TGF-β/SMAD signaling can lead to tissue fibrosis.α-SMA, alpha smooth muscle actin; CTGF, connective tissue growth factor; ECM, extracellular matrix; MMPs, matrix metalloproteinases; TGF-β, transforming growth factor-beta; TIMPs, tissue inhibitors of metalloproteinases
